Pathway figure: Glycolysis in Innate Immune Cells Contributes to Autoimmunity
Paper: Glycolysis in Innate Immune Cells Contributes to Autoimmunity. Yue Xu, et al. Front Immunol. 2022;13:920029. PMC9284233, F2
Possible Homo sapiens genes, matched automatically to the figure's text: STAT3, ARG1, CDH1, LDHA, GAPDH, HK2, IRF4, CSF1R, CD80, CD40, CD86, TBK1, CCR7

Caption: Schematic illustration of glycolysis regulating innate immune cell function. Glycolysis is the main energy production pathway for neutrophils. Impairing glycolysis and PPP can destroy neutrophil function, including chemotaxis and ROS production, even phagocytosis. NETs formation is dependent on adequate glucose flux, G6P, NOX2, and NAD+/NADPH. The TLR/AMPK/mTORC1 regulates glycolysis-dependent antimicrobial activity in monocytes. TLR/AMPK/mTORC1 axis is also responsible for M1-type macrophage induction, expression of glycolytic enzymes (GLUT1 and PKM2) in these cells and their IL-12 secretion. Solute carrier family 15 member A4 (SLC15A4) is likely to maintain the interaction of AMPK and mTORC1 by acting as a scaffold. PKM2 in M1 macrophages contributes to IL-1β transcription via STAT3 signaling. Both enhanced PPP and IDO-1 in M1 macrophages facilitate kynurenine accumulation, stimulating mTORC1 activity in T cells. Akt/mTORC1-mediated glycolysis also affects M2-like macrophage differentiation and gene profile expression (Arg1, Cdh1, YM-1, Mrc1, and resistin-like β) when OXPHOS in macrophages is inhibited. The interferon regulatory factor 4 (IRF4), which is downstream of the IL-4 receptor α/STAT6 and colony-stimulating factor 1 receptor (CSF1R)/mTORC2 signaling axis, promotes glycolysis (enhanced expression of LDHA, GAPDH and HK2) during M2 activation. DCs activated by TLRs depend on glycolysis flux to fulfill metabolic and functional requirements, including secretion of TNF-α, IL-6 and IL-12. TBK1/Ikkϵ-mediated Akt phosphorylation responds to lipopolysaccharide stimulation of TLRs on DCs. p-Akt/mTORC1 immediately promotes the transcription of HK2 and LDHA via HIF-1α. Cxc chemokine receptor 7 (CCR7)-mediated HIF-1α induction contributes to DC migration.
